EC 1.3.1.124: 2,4-dienoyl-CoA reductase [(3E)-enoyl-CoA-producing] (BRENDA) (part 2 of 2)

Variants:
- synthesis of polyhydroxyalkanoate from 10-trans-heptadecenoic acid in mutants devoid of 2,4-dienoyl-CoA reductase reveals degradation of the trans fatty acid directly via the enoyl-CoA hydratase II activity of the multifunctional enzyme. Level of polyhydroxyalkanoate is 10-25% to that of wild-type in mutants lacking 2,4-dienoyl-CoA reductase; Saccharomyces cerevisiae [Robert 2005]
- D117A (site-directed mutagenesis, mutant is expressed in inclusion bodies and cannot be refolded to a functional enzyme after extraction from inclusion bodies with 8 M urea as denatured protein); Homo sapiens [Yu 2005]
- D300A (site-directed mutagenesis, reduced activity and altered kinetics compared to the wild-type enzyme); Homo sapiens [Yu 2005]
- E154A (site-directed mutagenesis, reduced activity and altered kinetics compared to the wild-type enzyme); Homo sapiens [Yu 2005]
- E227A (site-directed mutagenesis, reduced activity and altered kinetics compared to the wild-type enzyme); Homo sapiens [Yu 2005]
- E276A (site-directed mutagenesis, reduced activity and altered kinetics compared to the wild-type enzyme); Homo sapiens [Yu 2005]
- E310A (site-directed mutagenesis, effects on reaction mechanism); Homo sapiens [Alphey 2005]
- E310Q (site-directed mutagenesis, effects on reaction mechanism); Homo sapiens [Alphey 2005]
- K214A (site-directed mutagenesis, effects on reaction mechanism); Homo sapiens [Alphey 2005]
- N148A (site-directed mutagenesis, effects on reaction mechanism); Homo sapiens [Alphey 2005]
- S210A (site-directed mutagenesis, effects on reaction mechanism); Homo sapiens [Alphey 2005]
- T197A (site-directed mutagenesis, effects on reaction mechanism); Homo sapiens [Alphey 2005]
- Y199A (site-directed mutagenesis, effects on reaction mechanism); Homo sapiens [Alphey 2005]

Subunits:
- x * 30778, calculated from sequence; Homo sapiens [De Nys 2001]
- x * 31298, calculated from sequence; Mus musculus [Geisbrecht 1999b]
- x * 34000, truncated recombinant protein, SDS-PAGE; Homo sapiens [Chu 2003]
- decamer (or dodecamer, 12 * 33000 or 10 * 33000, SDS-PAGE); Yarrowia lipolytica [Mizugaki 1985]
- dimer (2 * 34000, SDS-PAGE); Saccharomyces cerevisiae [Gurvitz 1997a]
- dodecamer (or decamer, 12 * 33000 or 10 * 33000, SDS-PAGE); Yarrowia lipolytica [Mizugaki 1985]
- homotetramer (4 * 36066, immature monomer of the 120 kDa isoform, RT-PCR, PCR-fragment subcloned to pUC18, sequenced); Homo sapiens [Koivuranta 1994]
- tetramer (4 * 33000, SDS-PAGE); Rattus norvegicus [Hakkola 1993, Kimura 1984]
- tetramer (crystal structure); Homo sapiens [Alphey 2005]

Molecular weight:
- 120000 Da (gel filtration); Rattus norvegicus [Kimura 1984]
- 120000 Da (gel fitlration); Rattus norvegicus [Hakkola 1993]
- 31300 Da (purified recombinant enzyme, encoded by the gene PDCR, calculated from sequence of cDNA, SDS-PAGE); Mus musculus [Geisbrecht 1999a]
- 32410 Da (purified recombinant enzyme, electrospray ionization-mass spectrometry); Rattus norvegicus [Fillgrove 1999]
- 360000 Da (gel filtration); Yarrowia lipolytica [Mizugaki 1985]
- 36066 Da (4 * 36066, immature monomer of the 120 kDa isoform, RT-PCR, PCR-fragment subcloned to pUC18, sequenced); Homo sapiens [Koivuranta 1994]
- 69000 Da (gel filtration); Saccharomyces cerevisiae [Gurvitz 1997a]

pH optimum:
- 4 (recombinant mutants E227A, E276A, D300A, and D117A); Homo sapiens [Yu 2005]
- 5 (recombinant mutant E154A); Homo sapiens [Yu 2005]
- 6 (assay at); Homo sapiens [Alphey 2005]
- 6 (recombinant wild-type enzyme); Homo sapiens [Yu 2005]
- 6-6.5; Homo sapiens [Chu 2003]
- 6.5; Yarrowia lipolytica [Mizugaki 1985]

Temperature optimum:
- 22 °C (assay at room temperature); Homo sapiens [Yu 2005, Alphey 2005]
- 30 °C (enzyme essay); Rattus norvegicus [Hiltunen 1981]
- 37 °C (enzyme assay); Bos taurus [Kunau 1978]

Thermal stability:
- 45 °C (10 min, 60-70% loss of activity); Yarrowia lipolytica [Mizugaki 1985]
- 50 °C (10 min, complete loss of activity); Yarrowia lipolytica [Mizugaki 1985]

Storage:
- -70°C; Mus musculus [Geisbrecht 1999a]

Crystal structure:
- wild-type and selenomethionine enzyme, 0.001 ml of protein and of reservoir solution, the latter containing 16% PEG 4000 w/v, 0.18 M ammonium sulfate, 80 mM sodium acetate, pH 4.6, 20% glycerol, addition of 30% ethylene glycol and 4 mM NADP+ for the binary complex of enzyme with NADP+, and 120 mM substrate for the ternary complex of enzyme with NADP+ and substrate trans-trans-2,4-dienoyl-CoA, X-ray diffraction structure determination and analysis at 2.1 A and 1.75 A resolution, respectively; Homo sapiens [Alphey 2005]

Cloning:
- creation of a DECR-deficient mouse line, fasted Decr-/- mice display increased serum acylcarnitines, especially decadienoylcarnitine, a product of the incomplete oxidation of linoleic acid (C18:2), urinary excretion of unsaturated dicarboxylic acids, and hepatic steatosis, wherein unsaturated fatty acids accumulate in liver triacylglycerols, metabolically challenged Decr-/- mice turn on ketogenesis, but unexpectedly develop hypoglycemia; Mus musculus [Miinalainen 2009]
- expressed in Escherichia coli; Rattus norvegicus, Mus musculus [Fillgrove 1999, Geisbrecht 1999a]
- expression in Escherichia coli; Mus musculus [Geisbrecht 1999b]
- expression of a highly active truncated soluble protein in Escherichia coli; Homo sapiens [Chu 2003]
- overexpression of His-tagged truncated wild-type and of mutant enzymes in Escherichia coli strain BL21(DE3), expression as soluble protein, except for mutant D117A; Homo sapiens [Yu 2005]
- overexpression of His-tagged wild-type and mutant enzymes in Escherichia coli strain BL21(DE3), expression of selenomethionine enzyme in Escherichia coli strain B834(DE3); Homo sapiens [Alphey 2005]

Purification:
- affinity chromatography; Bos taurus [Kunau 1981]
- gel filtration, DEAE-cellulose column chromatography, affinity chromatography; Bos taurus [Kunau 1978]
- ion-exchange and affinity chromatography; Rattus norvegicus [Fillgrove 1999]
- metal ion affinity chromatography; Mus musculus [Geisbrecht 1999a]
- partial; Candida tropicalis [Dommes 1983]
- purification and separation of the peroxisomal and mitochondrial 2,4-dienoyl-CoA reductases; Rattus norvegicus [Kimura 1984]
- purification via dye-ligand chromatography using immobilized blue Sepharose CL-6B and Matrex gel red A as matrices and general ligand chromatography employing 2',5'-ADP-Sepharose 4B and 3',5'-ADP-agarose; Bos taurus [Dommes 1982]
- recombinant His-tagged truncated wild-type and of mutant enzymes from Escherichia coli strain BL21(DE3) by one-step nickel affinity chromatography, to over 95% purity; Homo sapiens [Yu 2005]
- recombinant protein, one-step purification with a nickel HiTrap chelating metal affinity column; Homo sapiens [Chu 2003]
- recombinant wild-type and mutant enzymes from Escherichia coli strain BL21(DE3) by nickel affinity chromatography, to homogeneity; Homo sapiens [Alphey 2005]

Renaturation:
- mutant D117A is expressed in inclusion bodies and cannot be refolded to a functional enzyme after extraction from inclusion bodies with 8 M urea as denatured protein; Homo sapiens [Yu 2005]

Application:
- diagnostics (the enzyme is a clinically relevant biomarker for castration-resistant prostate cancer (CRPC)); Homo sapiens [Blomme 2020]
- medicine (mitochondrial 2,4-dienoyl-CoA reductase is a clinically relevant biomarker for castration-resistant prostate cancer. DECR1 participates in redox homeostasis by controlling the balance between saturated and unsaturated phospholipids. DECR1 knockout induces ER stress and sensitizes castration-resistant prostate cancer cells to ferroptosis. In vivo, DECR1 deletion impairs lipid metabolism and reduces castration-resistant prostate cancer tumor growth); Homo sapiens [Blomme 2020]

Names used:
- enzyme belongs to the short-chain dehydrogenase/reductase family with a distinctive catalytic center; Homo sapiens [Alphey 2005]
- 2,4-dienoyl coenzyme A reductase; Mus musculus [Miinalainen 2009]
- 2,4-dienoyl-CoA reductase; Rattus norvegicus, Homo sapiens, Mus musculus [Clejan 1986, Dommes 1981, Roe 1990, Koivuranta 1994, Mizugaki 1996, Fillgrove 1999, Geisbrecht 1999a, Yu 2005, Alphey 2005, Hiltunen 1993, Hiltunen 1991, Miinalainen 2009, Satoh 2013, Blomme 2020, Maekelae 2019]
- 4-enoyl-CoA reductase; Rattus norvegicus, Bos taurus [Clejan 1986, Osmundsen 1982, Kunau 1978, Kunau 1981, Hiltunen 1981, Borrebaek 1980a, Borrebaek 1980b]
- DCR; Mus musculus [Li 2013]
- DECR; Homo sapiens, Mus musculus [Alphey 2005, Miinalainen 2009, Gurvitz 1999, Maekelae 2019]
- DECR1; Homo sapiens, Mus musculus [Gurvitz 1999, Blomme 2020, Maekelae 2019]
- DECR2; Homo sapiens, Mus musculus [De Nys 2001, Geisbrecht 1999b]
- pDCR; Mus musculus [Geisbrecht 1999b]
- SPS19; Saccharomyces cerevisiae [Gurvitz 1997a]

References:
[Clejan 1986] Clejan, S.; Schulz, H. Effect of growth hormone on fatty acid oxidation: growth hormone increases the activity of 2,4-dienoyl-CoA reductase in mitochondria (1986), Arch. Biochem. Biophys., 246, 820-828.
[Osmundsen 1982] Osmundsen, H.; Cervenka, J.; Bremer, J. A role for 2,4-enoyl-CoA reductase in mitochondrial beta-oxidation of polyunsaturated fatty acids. Effects of treatment with clofibrate on oxidation of polyunsaturated acylcarnitines by isolated rat liver mitochondria (1982), Biochem. J., 208, 749-757.
[Dommes 1981] Dommes, V.; Baumgart, C.; Kunau, W.H. Degradation of unsaturated fatty acids in peroxisomes. Existence of a 2,4-dienoyl-CoA reductase pathway (1981), J. Biol. Chem., 256, 8259-8262.
[Kunau 1978] Kunau, W.H.; Dommes, P. Degradation of unsaturated fatty acids. Identification of intermediates in the degradation of cis-4-decenoyl-CoA by extracts of beef-liver mitochondria (1978), Eur. J. Biochem., 91, 533-544.
[Kunau 1981] Kunau, W.H.; Dommes, V.; Dommes, P. Degradation of unsaturated fatty acids. 4-Enoyl-CoA reductase: purification, characterization and physiological function (1981), Prog. Lipid Res., 20, 327-330.
[Hiltunen 1981] Hiltunen, J.K.; Davis, E.J. Metabolism of pent-4-enoate in rat heart. Reduction of the double bond (1981), Biochem. J., 194, 427-432.
[Borrebaek 1980a] Borrebaek, B.; Osmundsen, H.; Christiansen, E.N.; Bremer, J. Increased 4-enoyl-CoA reductase activity in liver mitochondria of rats fed high-fed diets and its effect on fatty acid oxidation and the inhibitory action of pent-4-enoate (1980), FEBS Lett., 121, 23-24.
[Borrebaek 1980b] Borrebaek, B.; Osmundsen, H.; Bremer, J. In vivo induction of 4-enoyl-CoA reductase by clofibrate in liver mitochondria and its effect on pent-4-enoate metabolism (1980), Biochem. Biophys. Res. Commun., 93, 1173-1180.
[Roe 1990] Roe, C.R.; Millington, D.S.; Norwood, D.L.; Sprecher, H.; Mohammed, B.S.; Nada, M.; Schulz, H.; McVie, R. 2,4-Dienolyl-coenzyme A reductase deficiency: a possible new disorder of fatty acid oxidation (1990), J. Clin. Invest., 85, 1703-1707.
[Koivuranta 1994] Koivuranta, K.T.; Hakkola, E.H.; Hiltunen, J.K. Isolation and characterization of cDNA for human 120 kDa mitochondrial 2,4-dienoyl-coenzyme A reductase (1994), Biochem. J., 304, 787-792.
[Mizugaki 1996] Mizugaki, M.; Hirose, A.; Suzuki, H.; Miura, K.; Edo, K.; Tomioka, Y. Subcellular distribution of rat liver NADPH-2,4-dienoyl-CoA reductase (1996), Biol. Pharm. Bull., 19, 176-181.
[Fillgrove 1999] Fillgrove, K.L.; Anderson, V.E.; Mizugaki, M. Cloning, expression, and purification of the functional 2,4-dienoyl-CoA reductase from rat liver mitochondria (1999), Protein Expr. Purif., 17, 57-63.
[Geisbrecht 1999a] Geisbrecht, B.V.; Liang, X.; Morrell, J.C.; Schulz, H.; Gould, S.J. The mouse gene PDCR encodes a peroxisomal DELTA2, DELTA4-dienoyl-CoA reductase (1999), J. Biol. Chem., 274, 25814-25820.
[Yu 2005] Yu, W.; Chu, X.; Chen, G.; Li, D. Studies of human mitochondrial 2,4-dienoyl-CoA reductase (2005), Arch. Biochem. Biophys., 434, 195-200.
[Alphey 2005] Alphey, M.S.; Yu, W.; Byres, E.; Li, D.; Hunter, W.N. Structure and reactivity of human mitochondrial 2,4-dienoyl-CoA reductase: enzyme-ligand interactions in a distinctive short-chain reductase active site (2005), J. Biol. Chem., 280, 3068-3077.
[Robert 2005] Robert, J.; Marchesini, S.; Delessert, S.; Poirier, Y. Analysis of the beta-oxidation of trans-unsaturated fatty acid in recombinant Saccharomyces cerevisiae expressing a peroxisomal PHA synthase reveals the involvement of a reductase-dependent pathway (2005), BIOCHIM. BIOPHYS. ACTA, 1734, 169-177.
[Hiltunen 1993] Hiltunen, J.K.; Filppula, S.A.; Haeyrinen, H.M.; Koivuranta, K.T.; Hakkola, E.H. Peroxisomal beta-oxidation of polyunsaturated fatty acids (1993), Biochimie, 75, 175-182.
[Hiltunen 1991] Hiltunen, J.K. Peroxisomes and beta-oxidation of long-chain unsaturated carboxylic acids (1991), Scand. J. Clin. Lab. Invest. Suppl., 204, 33-46.
[Miinalainen 2009] Miinalainen, I.; Schmitz, W.; Huotari, A.; Autio, K.; Soininen, R.; Van Themaat, E.; Baes, M.; Herzig, K.; Conzelmann, E.; Hiltunen, J. Mitochondrial 2,4-dienoyl-CoA reductase deficiency in mice results in severe hypoglycemia with stress intolerance and unimpaired ketogenesis (2009), PLOS Genet., 5, e1000543.
[Satoh 2013] Satoh, M.; Haruta-Satoh, E.; Yamada, M.; Kado, S.; Nomura, F. Overexpression of hydroxymethylglutaryl CoA synthase 2 and 2,4-dienoyl-CoA reductase in rat pancreas following chronic alcohol consumption (2013), Pancreas, 42, 475-482.
[Li 2013] Li, T.P.; Zhu, R.G.; Dong, Y.P.; Liu, Y.H.; Li, S.H.; Chen, G. Effects of pectin pentaoligosaccharide from Hawthorn (Crataegus pinnatifida Bunge. var. Major) on the activity and mRNA levels of enzymes involved in fatty acid oxidation in the liver of mice fed a high-fat diet (2013), J. Agric. Food Chem., 61, 7599-7605.
[Gurvitz 1999] Gurvitz, A.; Wabnegger, L.; Yagi, A.I.; Binder, M.; Hartig, A.; Ruis, H.; Hamilton, B.; Dawes, I.W.; Hiltunen, J.K.; Rottensteiner, H. Function of human mitochondrial 2,4-dienoyl-CoA reductase and rat monofunctional Delta3-Delta2-enoyl-CoA isomerase in beta-oxidation of unsaturated fatty acids (1999), Biochem. J., 344 Pt 3, 903-914 .
[De Nys 2001] De Nys, K.; Meyhi, E.; Mannaerts, G.P.; Fransen, M.; Van Veldhoven, P.P. Characterisation of human peroxisomal 2,4-dienoyl-CoA reductase (2001), Biochim. Biophys. Acta, 1533, 66-72 .
[Dommes 1982] Dommes, V.; Luster, W.; Cvetanovi?, M.; Kunau, W.H. Purification by affinity chromatography of 2,4-dienoyl-CoA reductases from bovine liver and Escherichia coli (1982), Eur. J. Biochem., 125, 335-341 .
[Hakkola 1993] Hakkola, E.H.; Hiltunen, J.K. The existence of two mitochondrial isoforms of 2,4-dienoyl-CoA reductase in the rat (1993), Eur. J. Biochem., 215, 199-204 .
[Kimura 1984] Kimura, C.; Kondo, A.; Koeda, N.; Yamanaka, H.; Mizugaki, M. Studies on the metabolism of unsaturated fatty acids. XV. Purification and properties of 2,4-dienoyl-CoA reductase from rat liver peroxisomes (1984), J. Biochem., 96, 1463-1469 .
[Mizugaki 1985] Mizugaki, M.; Koeda, N.; Kondo, A.; Kimura, C.; Yamanaka, H. Studies on the metabolism of unsaturated fatty acids. XVI. Purification and general properties of 2,4-dienoyl-CoA reductase from Candida lipolytica (1985), J. Biochem., 97, 837-843 .
[Dommes 1983] Dommes, P.; Dommes, V.; Kunau, W.H. beta-Oxidation in Candida tropicalis. Partial purification and biological function of an inducible 2,4-dienoyl coenzyme A reductase (1983), J. Biol. Chem., 258, 10846-10852 .
[Gurvitz 1997a] Gurvitz, A.; Rottensteiner, H.; Kilpelaeinen, S.H.; Hartig, A.; Hiltunen, J.K.; Binder, M.; Dawes, I.W.; Hamilton, B. The Saccharomyces cerevisiae peroxisomal 2,4-dienoyl-CoA reductase is encoded by the oleate-inducible gene SPS19 (1997), J. Biol. Chem., 272, 22140-22147 .
[Geisbrecht 1999b] Geisbrecht, B.; Liang, X.; Morrell, J.; Schulz, H.; Gould, S. The mouse gene PDCR encodes a peroxisomal DELTA2,DELTA4-dienoyl-CoA reductase (1999), J. Biol. Chem., 274, 25814-25820 .
[Blomme 2020] Blomme, A.; Ford, C.; Mui, E.; Patel, R.; Ntala, C.; Jamieson, L.; Planque, M.; McGregor, G.; Peixoto, P.; Hervouet, E.; Nixon, C.; Salji, M.; Gaughan, L.; Markert, E.; Repiscak, P.; Sumpton, D.; Blanco, G.; Lilla, S.; Kamphorst, J.; Graham, D.; Faulds, K 2,4-dienoyl-CoA reductase regulates lipid homeostasis in treatment-resistant prostate cancer (2020), Nat. Commun., 11, 2508 .
[Chu 2003] Chu, X.; Yu, W.; Chen, G.; Li, D. Expression, purification, and characterization of His-tagged human mitochondrial 2,4-dienoyl-CoA reductase (2003), Protein Expr. Purif., 31, 292-297 .
[Maekelae 2019] Maekelae, A.M.; Hohtola, E.; Miinalainen, I.J.; Autio, J.A.; Schmitz, W.; Niemi, K.J.; Hiltunen, J.K.; Autio, K.J. Mitochondrial 2,4-dienoyl-CoA reductase (Decr) deficiency and impairment of thermogenesis in mouse brown adipose tissue (2019), Sci. Rep., 9, 12038 .